Charged-GLT-tRNAs (cpd26694) in ModelSEED biochemistry

formula C33H41N12O24P3R, charge -3; SMILES *OP(=O)([O-])OC[C@H]1O[C@@H](n2ccc(N)nc2=O)[C@H](O)[C@@H]1OP(=O)([O-])OC[C@H]1O[C@@H](n2ccc(N)nc2=O)[C@H](O)[C@@H]1OP(=O)([O-])OC[C@H]1O[C@@H](n2cnc3c(N)ncnc32)[C@H](OC(=O)[C@@H]([NH3+])CCC(=O)[O-])[C@@H]1O

Synonyms: an L-glutamyl-[tRNAGlu]

MetaCyc Charged-GLT-tRNAs

Formed in:
- ATP + L-Glutamate + GLT-tRNAs <=> PPi + AMP + H+ + Charged-GLT-tRNAs (rxn19824, EC 6.1.1.17)
- NADP + L-Glutamate1-semialdehyde + GLT-tRNAs <=> NADPH + 2 H+ + Charged-GLT-tRNAs (rxn19846, EC 1.2.1.70)
Consumed in:
- H+ + Charged-GLT-tRNAs + Proteins-L-Threonines <=> GLT-tRNAs + a [protein]-3-O-(L-glutamyl)-L-threonine (rxn58125)
- Charged-GLT-tRNAs + Protein-Serines <=> L-Glutamate + H+ + GLT-tRNAs + Thyroglobulin-aminoacrylates (rxn58308)
- Charged-GLT-tRNAs + Proteins-L-Threonines <=> L-Glutamate + H+ + GLT-tRNAs + a [protein]-dehydrobutyrine (rxn58339)
- H+ + Charged-GLT-tRNAs + Protein-Serines <=> GLT-tRNAs + a [protein]-3-O-(L-glutamyl)-L-serine (rxn60521)